ZNF592 (Homo sapiens): relations recorded in Comparative Toxicogenomics Database
Pathway Commons computed the links between genes from records about chemicals. Many just mean that two genes share a chemical or a treatment in the cited papers.

ZNF592 has its state changed by OGA.
ZNF592 is affected by FR900359 [PMID 37730182]; N(alpha)-methyl-L-tryptophan [PMID 31054353]; acrolein [PMID 32845096]; amiodarone [PMID 19774075]; butanal [PMID 26079696]; cadmium atom [PMID 35301059]; caffeine [PMID 35688186]; cisplatin [PMID 27594783]; coumarin [PMID 35688186]; dicrotophos [PMID 28302478]; enzyme inhibitor [PMID 23301498]; fulvestrant [PMID 31601247]; hydralazine [PMID 17183730]; ozone [PMID 32845096]; sunitinib [PMID 31533062]; urethane [PMID 28818685]; valproic acid [PMID 17183730, 25979313, 28001369].